Model of the Fanconi functional pathway and protein components
Global and disease-associated genetic variation in the human Fanconi anemia gene family. Kai J. Rogers, et al. Hum Mol Genet. 2014 Dec 20;23(25):6815-6825. PMC4245043, F1

Model of the Fanconi functional pathway and protein components. The 16 proteins encoded by FANC genes for a DNA damage response network in which DNA damage activates signaling kinases in the DNA damage response network to phosphorylate multiple FA ‘core complex’ and the D2/I proteins. Activated FANCL is the E3 ligase that monoubiquitylates FANCD2/I to recruit and target downstream components including nucleases to DNA damage sites and stalled replication forks. FAPs, additional FANC-associated proteins; P, phosphate; Ub, monoubiquitin. Note. The PTMs shown are illustrative, not an exhaustive list. See (–) for additional detail.

Candidate Homo sapiens genes, from OCR of the figure and alias matching: BRCA2, FAP, ATR, FAN1
